ginkgetin
Homo sapiens, Comparative Toxicogenomics Database, MeSH C077458

Ginkgetin results in decreased expression of protein:
- FTL (PMID 25968939)

Ginkgetin results in increased expression of protein:
- TFRC (PMID 25968939)

Interactions in context:
- ginkgetin inhibits the reaction [1-Methyl-4-phenylpyridinium results in increased expression of BAX protein] (PMID 25968939)
- ginkgetin inhibits the reaction [1-Methyl-4-phenylpyridinium results in decreased expression of BCL2 protein] (PMID 25968939)
- ginkgetin inhibits the reaction [1-Methyl-4-phenylpyridinium results in increased cleavage of CASP3 protein] (PMID 25968939)

Effects on cell and tissue processes:
- [ginkgetin binds to Iron] inhibits the reaction [1-Methyl-4-phenylpyridinium results in decreased cellular iron ion homeostasis], in Neural Stem Cells, Cell Line, Tumor (PMID 25968939)
- [ginkgetin binds to Iron] inhibits the reaction [[1-Methyl-4-phenylpyridinium results in decreased cellular iron ion homeostasis] which results in increased abundance of Iron], in Neural Stem Cells, Cell Line, Tumor (PMID 25968939)
- ginkgetin inhibits the reaction [1-Methyl-4-phenylpyridinium results in decreased cellular iron ion homeostasis], in Neural Stem Cells, Cell Line, Tumor (PMID 25968939)
- ginkgetin inhibits the reaction [[1-Methyl-4-phenylpyridinium results in decreased cellular iron ion homeostasis] which results in increased abundance of Iron], in Neural Stem Cells, Cell Line, Tumor (PMID 25968939)
- ginkgetin inhibits the reaction [1-Methyl-4-phenylpyridinium results in increased positive regulation of apoptotic process], in Neural Stem Cells, Cell Line, Tumor (PMID 25968939)
- ginkgetin inhibits the reaction [1-Methyl-4-phenylpyridinium results in decreased positive regulation of mitochondrial membrane potential], in Neural Stem Cells, Cell Line, Tumor (PMID 25968939)
- ginkgetin inhibits the reaction [1-Methyl-4-phenylpyridinium results in increased positive regulation of reactive oxygen species biosynthetic process], in Neural Stem Cells, Cell Line, Tumor (PMID 25968939)
